# 6-Lactoyl-5,6,7,8-tetrahydropterin <=> Sepiapterin
KEGG reaction R11766

## Equation
6-Lactoyl-5,6,7,8-tetrahydropterin <=> Sepiapterin

## Compounds
* Sepiapterin (C00835, C9H11N5O3)
* 6-Lactoyl-5,6,7,8-tetrahydropterin (C04244, C9H13N5O3)

## Substrate-product pairs
* Sepiapterin / 6-Lactoyl-5,6,7,8-tetrahydropterin (RC03492)

## Pathways
* Folate biosynthesis (map00790)
* Metabolic pathways (map01100)

## Comment
* non-enzymatic
